Lesiczka2024 - Genome-scale Metabolic Model Midichloria mitochondrii (BioModels MODEL2404170001): Aminoacyl-tRNA biosynthesis
Organism: Candidatus Midichloria mitochondrii
1 reaction and 2 genes.
The model assigns no subsystems; reactions are grouped by the KEGG pathway of their KEGG reaction, so a group may be only a fragment of its pathway.

1. Glutamyl-tRNA synthetase, EC 6.1.1.17, 6.1.1.24
   ATP + L-Glutamate + TRNA (Glu) => AMP + L-Glutamyl-tRNA(Glu) + Diphosphate  (cytosol)
   Genes: Ir9_Mm_00503 or Ir9_Mm_01201

Genes: Ir9_Mm_00503, Ir9_Mm_01201